Compound: 2,4-DP
KEGG compound C11020
Also called: Dichlorprop; 2-(2,4-Dichlorophenoxy)propionic acid

[Properties]
* Formula: C9H8Cl2O3
* Exact mass: 233.9850
* Mol weight: 235.06

[Classification]
* Pesticides > Pesticides > Plant growth regulators > Auxins

[Cross-references]
* CAS: 120-36-5
* PubChem: 13203
* ChEBI: 75370 75375
* NIKKAJI: J3.254I
